C5a-C5a:C1c+*-*+S2a:C8y+O5a-C8y+O5a
KEGG reaction class RC02904 (atom-type changes at the reaction centre, the different atoms and the matched atoms)

## Substrate-product pairs
- Benzoyl-CoA / (S)-2-Benzoylsuccinyl-CoA
- Naphthyl-2-oxomethyl-succinyl-CoA / 2-Naphthoyl-CoA

## Reactions
- (S)-2-Benzoylsuccinyl-CoA + CoA <=> Benzoyl-CoA + Succinyl-CoA (R05587)
- Naphthyl-2-oxomethyl-succinyl-CoA + CoA <=> 2-Naphthoyl-CoA + Succinyl-CoA (R06908)

## Pathways
- Toluene degradation (rn00623)
- Naphthalene degradation (rn00626)
- Metabolic pathways (rn01100)
- Microbial metabolism in diverse environments (rn01120)
- Degradation of aromatic compounds (rn01220)

## Orthologs
- benzoylsuccinyl-CoA thiolase BbsA subunit [EC:2.3.1.310] (K07549)
- benzoylsuccinyl-CoA thiolase BbsB subunit [EC:2.3.1.310] (K07550)
- naphthyl-2-oxomethyl-succinyl-CoA thiolase subunit [EC:2.3.1.-] (K15574)
- naphthyl-2-oxomethyl-succinyl-CoA thiolase subunit [EC:2.3.1.-] (K15575)
